MNXR204882: reaction in the MetaNetX namespace

Reaction: acyl carrier protein (MNXM1563620) + LysoPA(18:0/0:0) (MNXM734213) = Octadecanoyl-ACP (n-C18:0ACP) (MNXM1564046) + sn-glycerol 3-phosphate (MNXM66)
Not balanced or not checked.
Compounds:
- acyl carrier protein (MNXM1563620; vmhM:ACP), H4S*, charge 0, SMILES [H]S[*]([H])([H])[H]
- LysoPA(18:0/0:0) (MNXM734213; chebi:170124), C21H43O7P, charge 0, SMILES CCCCCCCCCCCCCCCCCC(=O)OCC(O)COP(=O)(O)O
- Octadecanoyl-ACP (n-C18:0ACP) (MNXM1564046; vmhM:ocdcaACP), C29H55N2O8PS*, charge -1, SMILES [*]OP(=O)([O-])OCC(C)(C)C(O)C(=O)NCCC(=O)NCCSC(=O)CCCCCCCCCCCCCCCCC
- sn-glycerol 3-phosphate (MNXM66; chebi:57597), C3H7O6P, charge -2, SMILES O=P([O-])([O-])OC[C@H](O)CO

The same reaction in each source database:
- VMH G3PAT180: Octadecanoyl-ACP (n-C18:0ACP) + Glycerol 3-phosphate => acyl carrier protein + 1-octadecanoyl-sn-glycerol 3-phosphate
